Organism: Homo sapiens
Source: PhosphoSitePlus regulatory sites

Modified sites with a known effect (2):
- S113 phosphorylation: WKDWEDDsDEDMSNF | function: molecular association, regulation; enzymatic activity, induced | protein binding: HSP90A (induced); CK2A1 (induced) | PMID 15040786
- S118 phosphorylation: DDSDEDMsNFDRFSE | function: molecular association, regulation; enzymatic activity, induced | protein binding: HSP90A (induced); CK2A1 (induced) | PMID 15040786

Protein: PTGES3 (prostaglandin E synthase 3)
Protein type: Chaperone; EC 5.3.99.3; Isomerase; Nuclear receptor co-regulator; Transferase
UniProt: Q15185
